MNXR206074: reaction in the MetaNetX namespace

Reaction: PMF (MNXM01) [side 1] + Methionyl-Phenylalanyl-Arginine (MNXM1560679) [side 1] = PMF (MNXM01) [side 2] + Methionyl-Phenylalanyl-Arginine (MNXM1560679) [side 2]
Mass and charge balanced. Transport between compartments.
Compounds:
- PMF (MNXM01; mnx:PMF), H, charge 1, SMILES [H+]
- Methionyl-Phenylalanyl-Arginine (MNXM1560679; vmhM:metphearg), C20H33N6O4S, charge 1, SMILES [H]/N=C(/N)NCCCC(N=C(O)C(CC1=CC=CC=C1)N=C(O)C([NH3+])CCSC)C(=O)O

The same reaction in each source database:
- VMH METPHEARGt: h [extracellular] + Methionyl-Phenylalanyl-Arginine [extracellular] => h [cytosol] + Methionyl-Phenylalanyl-Arginine [cytosol]
